Influenza viral degradation of cellular proteins that do not directly regulate IFN signaling
Triggering Degradation of Host Cellular Proteins for Robust Propagation of Influenza Viruses. Chuan Xia, et al. Int J Mol Sci. 2024 May;25(9). PMC11083682, F3

Schematic representation of the influenza viral degradation of cellular proteins that do not directly regulate IFN signaling. Schemes follow the same formatting. In the cytoplasm of the host cell, influenza viral NS1 interacts with MOV10 and induces the degradation of MOV10 through the lysosome-dependent pathway, therefore reducing the association between MOV10 and viral NP, facilitating the assembly of progeny virus. NS1 is also shown to trigger the degradation of MDM2, which is a negative regulator of p53 signaling, thereby suppressing the MDM2-mediated antiviral activity. NA of H5N1 IAV triggers de-glycosylation and degradation of LAMPs, inducing lysosomal rupture. NA also regulates the cleavage of ACE2 receptors, resulting in the degradation of ACE2 through the proteasome-dependent pathway. Viral M2 induces the degradation of the CFTR receptor, which plays an important role in virus-associated inflammation and mortality. Cellular protein Cyclin D3 interferes with viral M1-M2 interaction, which is essential for viral assembly. M2 interacts with cyclin D3, altering the distribution of cyclin D3 from the nucleus to the cytoplasm, followed by proteasomal degradation of this protein. In the nucleus, PA and PB2 subunits of influenza viral RNA polymerase complex associate with host RNA polymerase II (Pol II) and mediate the degradation of Pol II, resulting in the inhibition of host gene expression. The vRNP is shown to interact with CHD6, which represses viral replication. Each of the three subunits of the vRNP complex is capable of binding to CHD6, inducing the degradation of this protein. Viral NS1 interacts with SSU72 and elF4B, respectively, in the nucleus, inducing the degradation of both proteins, thus suppressing their antiviral function. NS1 also mediates SUMOylation of the main component of ND-10 complex, PML, leading to the disruption of ND-10, thus abolishing its antiviral activity. Cellular GPS2 protein inhibits IAV RNA synthesis by reducing the assembly of viral polymerase. Viral NS2 interacts with GPS2 and mediates its nuclear export, inducing the degradation of GPS2, thus abolishing its antiviral function. Host histone deacetylases (HDACs) display a negative effect on IAV propagation under certain conditions. Viral PA and PA-X induces the protein degradation of HDAC6 and HDAC4, respectively. The protein levels of HDAC1 and HDAC2, as well as the mRNA levels of HDAC1, HDAC2, and HDAC11, also decrease upon influenza virus infection by yet-unidentified mechanisms. The cellular NOD-like receptor NLRX1 binds to viral PB1-F2, thus preventing IAV-induced apoptosis in alveolar macrophages (AMs). IAV infection hijacks E3 ligase FBXO6 to promote the proteasomal degradation of NLRX1, facilitating the apoptosis of AMs and impairing AM-mediated antiviral immunity. H5N1 IAV activates E3 ligase Itch by an unidentified mechanism, thus promoting the ubiquitination of junction protein occludin, leading to its degradation. By inducing the degradation of occludin as well as other junction proteins, the highly pathogenic IAV, such as H5N1, impairs the alveolar epithelial barrier to cause severe disease. IAV facilitates the degradation of cortactin during the late stages of infection to undermine the inhibitory effect of cortactin on the release of progeny virus. At the early stage of infection, IAV induces lysosomal degradation of SOD1, thereby contributing to increased ROS generation and viral infectivity in alveolar epithelial cells

Automatic matches of the figure's words to Homo sapiens gene names (unchecked): CFTR, ITCH, MDM2, CCND3, SOD1, MOV10, LZTR1, GPS2, FBXO6, NLRX1, CHD6, PML, SSU72, EIF4B, IFITM3, STAT1, HDAC11, HDAC4, HDAC6, HDAC1, HDAC2
